CNTD1 (Homo sapiens): relations recorded in Comparative Toxicogenomics Database
Pathway Commons computed the links between genes from records about chemicals. Many just mean that two genes share a chemical or a treatment in the cited papers.

CNTD1 is affected by CGP 52608 [PMID 28238834]; Resveratrol [PMID 23557933]; benzo[a]pyrene [PMID 32234424]; sodium arsenite [PMID 34032870, 37682722].
CNTD1 is in a complex with RORA.